pinocembrin C-glucosylation (MetaCyc pathway; reactions matched in BKMS-react)

1. (2S)-pinocembrin + reduced [NADPH-hemoprotein reductase] + dioxygen = 2,5,7-trihydroxyflavanone + oxidized [NADPH-hemoprotein reductase] + H2O
   enzyme: flavanone 2-hydroxylase (EC 1.14.14.162)
   note: natural substrates, generic, protein
   ids: MetaCyc RXN-14083
2. UDP-alpha-D-glucose + 1-phenyl-3-(2,4,6-trihydroxyphenyl)propane-1,3-dione = 1-phenyl-3-(3-C-glucosyl-2,4,6-trihydroxyphenyl)propane-1,3-dione + UDP + H+
   enzyme: 2-hydroxyflavanone C-glucosyltransferase (EC 2.4.1.360)
   note: natural substrates
   ids: MetaCyc RXN-14085
3. 2,5,7-trihydroxyflavanone + H+ = 1-phenyl-3-(2,4,6-trihydroxyphenyl)propane-1,3-dione
   enzyme: no enzyme assigned
   note: natural substrates
   ids: MetaCyc RXN-14084
4. 1-phenyl-3-(3-C-glucosyl-2,4,6-trihydroxyphenyl)propane-1,3-dione = 8-C-glucosyl chrysin + H2O
   enzyme:  (EC 4.2.1.M14)
   note: natural substrates
   ids: MetaCyc RXN-14087
5. 1-phenyl-3-(3-C-glucosyl-2,4,6-trihydroxyphenyl)propane-1,3-dione = H+ + 6-C-glucosyl chrysin + H2O
   enzyme:  (EC 4.2.1.M14)
   note: natural substrates
   ids: MetaCyc RXN-14088
Gene names in square brackets are Swiss-Prot proteins with that EC number.